Caspase 7
Class: enzyme
Family: C14: Caspase
Genes: human CASP7; mouse Casp7; rat Casp7

Ligands:
M826 (inhibitor, inhibition; pIC50 7.9; human; PMID 15686936)
compound 4 [PMID: 12408711] (inhibitor, inhibition; pKi 6.9; human; PMID 12408711)
isatin sulfonamide 34 [PMID: 11384246] (inhibitor, inhibition; pKi 8.2; human; PMID 11384246)